Biosynthesis of antibiotics in Yarrowia lipolytica
Subsystem of iYali, a genome-scale metabolic model of Yarrowia lipolytica. It holds 4 reactions and 3 genes.

1. glutamine-fructose-6-phosphate transaminase, EC 2.6.1.16
   D-fructose 6-phosphate + L-glutamine => alpha-D-glucosamine 6-phosphate + L-glutamate  (cytoplasm)
   Genes: YALI0B21428g
   Evidence: PMID 2656689
   Note: Reaction included due to orthology and bidirectional BLAST with S. cerevisiae gene, added by getModelFromHomology

2. phosphoglucosamine mutase, EC 5.4.2.3
   alpha-D-glucosamine 1-phosphate <=> alpha-D-glucosamine 6-phosphate  (cytoplasm)
   Genes: YALI0E29579g
   Evidence: PMID 8174553
   Note: Reaction included due to orthology and bidirectional BLAST with S. cerevisiae gene, added by getModelFromHomology

3. phosphoacetylglucosamine mutase, EC 5.4.2.3
   N-acetyl-D-glucosamine 6-phosphate <=> N-acetyl-alpha-D-glucosamine 1-phosphate  (cytoplasm)
   Genes: YALI0E29579g
   Evidence: PMID 8174553
   Note: Reaction included due to orthology and bidirectional BLAST with S. cerevisiae gene, added by getModelFromHomology

4. UDP-N-acetylglucosamine diphosphorylase, EC 2.7.7.23
   H+ + N-acetyl-alpha-D-glucosamine 1-phosphate + UTP <=> diphosphate + UDP-N-acetyl-alpha-D-glucosamine  (cytoplasm)
   Genes: YALI0E03146g
   Evidence: PMID 16408321
   Note: Reaction included due to orthology and bidirectional BLAST with S. cerevisiae gene, added by getModelFromHomology

Genes: YALI0B21428g, YALI0E29579g, YALI0E03146g